Compound: Geranylgeranyl diphosphate
KEGG compound C00353
Also called: Geranylgeranyl pyrophosphate; all-trans-Geranylgeranyl diphosphate; all-trans-Geranylgeranyl pyrophosphate; (2E,6E,10E)-3,7,11,15-Tetramethylhexadeca-2,6,10,14-tetraen-1-yl diphosphate

## Properties
  Formula: C20H36O7P2
  Exact mass: 450.1936
  Mol weight: 450.44

## Reactions
  trans,trans-Farnesyl diphosphate + Isopentenyl diphosphate <=> Diphosphate + Geranylgeranyl diphosphate (R02061, EC 2.5.1.29)
  Geranylgeranyl diphosphate + 3 H+ + 3 NADPH <=> Phytyl diphosphate + 3 NADP+ (R02063, EC 1.3.1.83)
  Geranylgeranyl diphosphate <=> Casbene + Diphosphate (R02064, EC 4.2.3.8)
  2 Geranylgeranyl diphosphate <=> Diphosphate + Prephytoene diphosphate (R02065, EC 2.5.1.148, 2.5.1.32)
  Geranylgeranyl diphosphate <=> ent-Copalyl diphosphate (R02068, EC 5.5.1.13)
  Geranylgeranyl diphosphate + sn-Glycerol 1-phosphate <=> Diphosphate + 3-(O-Geranylgeranyl)-sn-glycerol 1-phosphate (R04158, EC 2.5.1.41)
  Geranylgeranyl diphosphate + 3-(O-Geranylgeranyl)-sn-glycerol 1-phosphate <=> Diphosphate + 2,3-Bis-(O-geranylgeranyl)-sn-glycerol 1-phosphate (R04520, EC 2.5.1.42)
  Geranylgeranyl diphosphate <=> Copalyl diphosphate (R06298, EC 5.5.1.12)
  Geranylgeranyl diphosphate <=> Taxa-4(5),11(12)-diene + Diphosphate (R06305, EC 4.2.3.17)
  Geranylgeranyl diphosphate <=> 9alpha-Copalyl diphosphate (R06312, EC 5.5.1.14)
  Geranylgeranyl diphosphate <=> Cembrene (R06321)
  Geranylgeranyl diphosphate + Isopentenyl diphosphate <=> all-trans-Pentaprenyl diphosphate + Diphosphate (R07475, EC 2.5.1.81)
  2 Geranylgeranyl diphosphate <=> all-trans-Phytoene + 2 Diphosphate (R07916, EC 2.5.1.32)
  Geranylgeranyl diphosphate + NADPH + H+ <=> Dihydrogeranylgeranyl diphosphate + NADP+ (R08754, EC 1.3.1.-)
  Geranylgeranyl diphosphate + 2 H2O <=> Sclareol + Diphosphate (R08992)
  Geranylgeranyl diphosphate + H2O <=> Geranylgeraniol + Diphosphate (R08993, EC 3.1.7.5)
  Geranylgeranyl diphosphate <=> Fusicocca-2,10(14)-diene + Diphosphate (R09123, EC 4.2.3.43)
  Geranylgeranyl diphosphate + 2 Isopentenyl diphosphate <=> all-trans-Hexaprenyl diphosphate + 2 Diphosphate (R09246, EC 2.5.1.82)
  Geranylgeranyl diphosphate + 5 Isopentenyl diphosphate <=> all-trans-Nonaprenyl diphosphate + 5 Diphosphate (R09251, EC 2.5.1.85)
  Geranylgeranyl diphosphate <=> Elisabethatriene + Diphosphate (R09685, EC 4.2.3.41)
  Geranylgeranyl diphosphate <=> Terpentedienyl diphosphate (R09714, EC 5.5.1.15)
  Geranylgeranyl diphosphate <=> Tuberculosinyl diphosphate (R09715, EC 5.5.1.16)
  Geranylgeranyl diphosphate + 7 Isopentenyl diphosphate <=> 7 Diphosphate + tritrans,heptacis-Undecaprenyl diphosphate (R09730, EC 2.5.1.89)
  Geranylgeranyl diphosphate + H2O <=> (13E)-Labda-7,13-dien-15-ol + Diphosphate (R09874, EC 3.1.7.10)
  Copal-8-ol diphosphate <=> Geranylgeranyl diphosphate + H2O (R09967, EC 4.2.1.133)
  2 Geranylgeranyl diphosphate <=> 15-cis-Phytoene + 2 Diphosphate (R10177, EC 2.5.1.32)
  Geranylgeranyl diphosphate + Indoleglycerol phosphate <=> 3-Geranylgeranylindole + D-Glyceraldehyde 3-phosphate + Diphosphate (R10349)
  Geranylgeranyl diphosphate + H2O <=> (E,E)-Geranyllinalool + Diphosphate (R10533, EC 4.2.3.144)
  Geranylgeranyl diphosphate + Homogentisate <=> Diphosphate + 6-Geranylgeranyl-2-methylbenzene-1,4-diol + CO2 (R10708, EC 2.5.1.116)
  Geranylgeranyl diphosphate + H2O <=> Cyclooctat-9-en-7-ol + Diphosphate (R10763, EC 4.2.3.146)
  Geranylgeranyl diphosphate <=> Cembrene C + Diphosphate (R10896, EC 4.2.3.148)
  Geranylgeranyl diphosphate + H2O <=> (R)-Nephthenol + Diphosphate (R10897, EC 4.2.3.149)
  Geranylgeranyl diphosphate <=> Neocembrene + Diphosphate (R10898, EC 4.2.3.150)
  Geranylgeranyl diphosphate + H2O <=> (1S,4E,8E,12E)-2,2,5,9,13-Pentamethylcyclopentadeca-4,8,12-trien-1-ol + Diphosphate (R10899, EC 4.2.3.151)
  Geranylgeranyl diphosphate + Bacteriochlorophyllide a <=> Geranylgeranyl bacteriochlorophyllide a + Diphosphate (R11514, EC 2.5.1.133)
  Bacteriochlorophyllide b + Geranylgeranyl diphosphate <=> Geranylgeranyl bacteriochlorophyllide b + Diphosphate (R11517, EC 2.5.1.133)
  ent-8alpha-Hydroxylabd-13-en-15-yl diphosphate <=> Geranylgeranyl diphosphate + H2O (R11820, EC 4.2.1.173)
  Peregrinol diphosphate <=> Geranylgeranyl diphosphate + H2O (R11821, EC 4.2.1.174)
  Geranylgeranyl diphosphate <=> (-)-Spiroviolene + Diphosphate (R11823, EC 4.2.3.158)
  Geranylgeranyl diphosphate <=> Tsukubadiene + Diphosphate (R11824, EC 4.2.3.159)
  Geranylgeranyl diphosphate + H2O <=> (3E,7E)-Dolabella-3,7-dien-18-ol + Diphosphate (R11832, EC 4.2.3.167)
  Geranylgeranyl diphosphate <=> (3E,7E)-Dolathalia-3,7,11-triene + Diphosphate (R11833, EC 4.2.3.168)
  Geranylgeranyl diphosphate <=> Pseudolaratriene + Diphosphate (R11845, EC 4.2.3.180)
  Geranylgeranyl diphosphate <=> Cycloaraneosene + Diphosphate (R11858, EC 4.2.3.191)
  Geranylgeranyl diphosphate <=> (-)-Kolavenyl diphosphate (R11869, EC 5.5.1.28)
  Geranylgeranyl diphosphate <=> (+)-Kolavenyl diphosphate (R11870, EC 5.5.1.29)
  Geranylgeranyl diphosphate <=> (13E)-Labda-7,13-dien-15-yl diphosphate (R11871, EC 5.5.1.30)
  Geranylgeranyl diphosphate <=> Rhizathalene A + Diphosphate (R11920, EC 4.2.3.195)
  Geranylgeranyl diphosphate <=> beta-Pinacene + Diphosphate (R12269, EC 4.2.3.200)
  2 Geranylgeranyl diphosphate + NADPH + H+ <=> Lycopaoctaene + 2 Diphosphate + NADP+ (R12281, EC 2.5.1.148)
  Geranylgeranyl diphosphate <=> Hydropyrene + Diphosphate (R12363, EC 4.2.3.201)
  Geranylgeranyl diphosphate + H2O <=> Hydropyrenol + Diphosphate (R12364, EC 4.2.3.202)
  Geranylgeranyl diphosphate <=> Isoelisabethatriene + Diphosphate (R12365, EC 4.2.3.203)
  Geranylgeranyl diphosphate <=> (-)-Cyatha-3,12-diene + Diphosphate (R13099, EC 4.2.3.206)
  Geranylgeranyl diphosphate + H2O <=> Neoverrucosan-5beta-ol + Diphosphate (R13100, EC 4.2.3.207)
  Geranylgeranyl diphosphate + H2O <=> Verrucosan-2beta-ol + Diphosphate (R13101, EC 4.2.3.208)
  Geranylgeranyl diphosphate <=> (R)-Axinyssene + Diphosphate (R13102, EC 4.2.3.209)
  Geranylgeranyl diphosphate <=> Lydicene + Diphosphate (R13103, EC 4.2.3.210)
  Geranylgeranyl diphosphate <=> (5R,12R,14S)-Dolasta-1(15),8-diene + Diphosphate (R13229, EC 4.2.3.214)
  Geranylgeranyl diphosphate <=> delta-Araneosene + Diphosphate (R13230, EC 4.2.3.215)
  Geranylgeranyl diphosphate <=> Variediene + Diphosphate (R13234, EC 4.2.3.218)
  Geranylgeranyl diphosphate <=> Phomopsene + Diphosphate (R13294, EC 4.2.3.222)
  Geranylgeranyl diphosphate <=> Bonnadiene + Diphosphate (R13295, EC 4.2.3.223)
  Geranylgeranyl diphosphate <=> Allokutznerene + Diphosphate (R13296, EC 4.2.3.224)
  Geranylgeranyl diphosphate <=> Cattleyene + Diphosphate (R13300, EC 4.2.3.225)

## Pathways
  Ubiquinone and other terpenoid-quinone biosynthesis (map00130)
  Indole diterpene alkaloid biosynthesis (map00403)
  Terpenoid backbone biosynthesis (map00900)
  Diterpenoid biosynthesis (map00904)
  Carotenoid biosynthesis (map00906)
  Biosynthesis of various other secondary metabolites (map00997)
  Biosynthesis of various antibiotics (map00998)
  Biosynthesis of various plant secondary metabolites (map00999)
  Biosynthesis of plant secondary metabolites (map01060)
  Biosynthesis of terpenoids and steroids (map01062)
  Biosynthesis of alkaloids derived from terpenoid and polyketide (map01066)
  Biosynthesis of plant hormones (map01070)
  Metabolic pathways (map01100)
  Biosynthesis of secondary metabolites (map01110)

## Modules
  beta-Carotene biosynthesis, GGAP => beta-carotene (M00097)
  Tocopherol/tocotorienol biosynthesis, homogentisate + phytyl/geranylgeranyl-PP => tocopherol/tocotorienol (M00112)
  C10-C20 isoprenoid biosynthesis, bacteria (M00364)
  C10-C20 isoprenoid biosynthesis, archaea (M00365)
  C10-C20 isoprenoid biosynthesis, plants (M00366)
  C10-C20 isoprenoid biosynthesis, non-plant eukaryotes (M00367)
  Paspaline biosynthesis, geranylgeranyl-PP + indoleglycerol phosphate => paspaline (M00661)
  Terpentecin biosynthesis, GGAP => terpentecin (M00788)
  Cyclooctatin biosynthesis, dimethylallyl-PP + isopentenyl-PP => cyclooctatin (M00921)
  Gibberellin A12 biosynthesis, GAPP => GA12 (M00927)
  Gibberellin A1 biosynthesis, GGPP => GA1 (M00929)

## Classification
  Lipids > PR  Prenol lipids > PR01 Isoprenoids > PR0104 C20 isoprenoids (diterpenes) > PR010401 Acyclic diterpenoids
  Phytochemical compounds > Terpenoids > Diterpenoids (C20) > Linear diterpenes

## Cross-references
  CAS: 6699-20-3
  PubChem: 3646
  ChEBI: 48861
  LIPIDMAPS: LMPR0104010001
  KNApSAcK: C00000908
  PDB-CCD: GRG[PDBj]
  NIKKAJI: J39.582J
